Chylomicron clearance

Organism: Homo sapiens
Source: Reactome R-HSA-8964026; GO: chylomicron remnant clearance (GO:0034382)

Circulating chylomicrons acquire molecules of apolipoproteins C and E and through interaction with endothelial lipases lose a large fraction of their triacylglycerol. These changes convert them to chylomicron remnants which bind to LDL receptors, primarily on the surfaces of liver cells, clearing them from the circulation.
This binding and clearance process involves several steps and requires the presence of heparan sulfate proteoglycan (HSPG)-associated hepatic lipase (HL). The molecular details of LDLR binding, and of the following steps of remnant endocytosis, are inferred from those of the coorresponding step of LDLR-mediated low-density lipoprotein (LDL) endocytosis (Redgrave 2004).
Evidence (PubMed): 14748717

Part of: Plasma lipoprotein clearance

Steps in order:

Step 1: chylomicron remnant:apoE complex + LDLR => chylomicron remnant:apoE:LDLR complex
LDLR [plasma membrane] + chylomicron remnant:apoE complex [extracellular region] -> chylomicron remnant:apoE:LDLR complex [plasma membrane]
Activators (+): LIPC [extracellular matrix]
Chylomicron micron remnants containing apolipoprotein E associate with the surfaces of cells in a process that probably involves several steps and that requires the presence (but not the catalytic activity) of heparan sulfate proteoglycan (HSPG)-associated hepatic lipase (HL). This process ultimately results in binding of the remnant to cell-surface LDL receptors (LDLR) (Ji et al. 1994). The molecular details of LDLR binding, and of the following steps of remnant endocytosis, are inferred from those of the coorresponding step of LDLR-mediated low-density lipoprotein (LDL) endocytosis. In the body, this process occurs in the liver.
Where:
  chylomicron remnant:apoE complex = complex of apoE, chylomicron remnant
  chylomicron remnant = complex of 3 CHEST, apoE, ApoB-48:TG:PL complex, 50 TAGs, 2 CHOL
  CHEST = cholesteryl ester
  ApoB-48:TG:PL complex = complex of apoB-48, 60 PL, 40 TAGs
  PL = phospholipid
  TAGs = triglyceride
  CHOL = cholesterol
  chylomicron remnant:apoE:LDLR complex = complex of LDLR, chylomicron remnant:apoE complex
Evidence (PubMed): 8300609
Follows, from another pathway: chylomicron remnant + apoE => chylomicron remnant:apoE complex (in Chylomicron remodeling); Recycling of LDLR to plasma membrane (in LDL clearance)
Leads to: step 2

Step 2: chylomicron remnant:apoE:LDLR complex [plasma membrane] => chylomicron remnant:apoE:LDLR complex [clathrin-coated vesicle] (LDLRAP1-dependent)
chylomicron remnant:apoE:LDLR complex [plasma membrane] -> chylomicron remnant:apoE:LDLR complex [clathrin-coated endocytic vesicle membrane]
Activators (+): LDLRAP1 [plasma membrane]
The molecular details of this event are inferred from those of LDLR-mediated low-density lipoprotein (LDL) endocytosis into coated vesicles (Ji et al. 1994).
Evidence (PubMed): 8300609
Leads to: step 3

Step 3: chylomicron remnant:apoE:LDLR complex [coated vesicle membrane] => chylomicron remnant:apoE:LDLR complex [endosome membrane]
chylomicron remnant:apoE:LDLR complex [clathrin-coated endocytic vesicle membrane] -> chylomicron remnant:apoE:LDLR complex [endosome membrane]
The molecular details of this event are inferred from those of LDLR-mediated low-density lipoprotein (LDL) transport from coated vesicles to endosomes.
Leads to: step 4

Step 4: chylomicron remnant:apoE:LDLR complex => chylomicron remnant:apoE + LDLR
chylomicron remnant:apoE:LDLR complex [endosome membrane] -> chylomicron remnant:apoE complex [endosome lumen] + LDLR [endosome membrane]
The molecular details of this event are inferred from the dissociation of the LDL:LDLR complex in the endosome.
Leads on, in another pathway, to: Recycling of LDLR to plasma membrane (in LDL clearance)

Members (5): APOB, APOE, LDLR, LDLRAP1, LIPC